madecassoside
Homo sapiens, Comparative Toxicogenomics Database, MeSH C093443

Madecassoside results in decreased activity of protein:
- CYP2C19, CYP3A4 (PMID 21349323)

Interactions in context:
- madecassoside inhibits the reaction [Cisplatin results in increased expression of BAX mRNA] (PMID 37087747)
- madecassoside inhibits the reaction [Cisplatin results in decreased expression of BCL2 mRNA] (PMID 37087747)
- madecassoside inhibits the reaction [Cisplatin results in increased expression of IL1B mRNA] (PMID 37087747)
- madecassoside inhibits the reaction [Cisplatin results in increased expression of IL6 mRNA] (PMID 37087747)
- madecassoside inhibits the reaction [Cisplatin results in increased expression of TNF mRNA] (PMID 37087747)

Effects on cell and tissue processes:
- madecassoside inhibits the reaction [Cisplatin results in increased MAP kinase activity], in Kidney Tubules, Proximal (PMID 37087747)
- madecassoside inhibits the reaction [Cisplatin results in increased negative regulation of cell growth], in Kidney Tubules, Proximal (PMID 37087747)
- madecassoside inhibits the reaction [Cisplatin results in increased positive regulation of reactive oxygen species biosynthetic process], in Kidney Tubules, Proximal (PMID 37087747)
